Gluconeogenesis in Geotalea uraniireducens (strain Rf4) (Geobacter uraniireducens)

Class: Carbohydrate biosynthesis

Member: Fructose-1,6-bisphosphatase class 1, gene fbp (Gura_2378), UniProt A5G439, EC 3.1.3.11
  beta-D-fructose 1,6-bisphosphate + H2O = beta-D-fructose 6-phosphate + phosphate [RHEA:11064]
  Cofactors: Mg(2+)
  Location: Cytoplasm
  Evidence for the pathway: by sequence model
Member: Phosphoenolpyruvate carboxykinase (ATP), gene pckA (Gura_0871), UniProt A5GBF9, EC 4.1.1.49
  oxaloacetate + ATP = phosphoenolpyruvate + ADP + CO2 [RHEA:18617]
  Cofactors: Mn(2+)
  Location: Cytoplasm
  Evidence for the pathway: by sequence model
Member: Glucose-6-phosphate isomerase, gene pgi (Gura_3752), UniProt A5G7Y7, EC 5.3.1.9
  alpha-D-glucose 6-phosphate = beta-D-fructose 6-phosphate [RHEA:11816]
  Location: Cytoplasm
  Function: Catalyzes the reversible isomerization of glucose-6-phosphate to fructose-6-phosphate.
  Evidence for the pathway: by sequence model
Member: Triosephosphate isomerase, gene tpiA (Gura_2059), UniProt A5G381, EC 5.3.1.1
  D-glyceraldehyde 3-phosphate = dihydroxyacetone phosphate [RHEA:18585]
  Location: Cytoplasm
  Function: Involved in the gluconeogenesis. Catalyzes stereospecifically the conversion of dihydroxyacetone phosphate (DHAP) to D-glyceraldehyde-3-phosphate (G3P).
  Evidence for the pathway: by sequence model
